Pathway figure: CD226 downregulation
Paper: TIGIT/CD226 Axis Regulates Anti-Tumor Immunity. Jinah Yeo, et al. Pharmaceuticals (Basel). 2021 Mar;14(3):200. PMC7997242, F4
Possible Homo sapiens genes, matched automatically to the figure's text: CD226, EOMES, SRC

Caption: Mechanisms of CD226 downregulation. (Left) Tumor microenvironment promotes the accumulation of a subset of CD8+ T cells that lose CD226. CD226 is transcriptionally downregulated in an eomesodermin (Eomes)-dependent and a PVR-independent manner. CD226 downregulation is abolished in Eomes-deficient CD8+ T cells. Eomes directly interacts with regulatory elements of the CD226 gene. (Right) CD226 expression is posttranslationally regulated through the ubiquitin–proteasome pathway. After engagement with PVR, mouse CD226 is phosphorylated at Y319 by Scr kinase, subsequently recruiting E3 ubiquitin ligase Cbl-b, which induces ubiquitination-dependent proteasomal degradation of phosphorylated CD226.
